A KEGG module

Reaction steps
1. Ammonia => Hydroxylamine. Ammonia + Oxygen + Ubiquinol <=> Hydroxylamine + H2O + Ubiquinone (R00148, EC 1.14.99.39); catalysed by methane/ammonia monooxygenase subunit B (pmoB-amoB, K10945), methane/ammonia monooxygenase subunit C (pmoC-amoC, K10946), ammonia monooxygenase subunit A (amoA, K28504).
2. Hydroxylamine => Nitrite. Hydroxylamine + H2O + 4 Ferricytochrome c <=> Nitrite + 4 Ferrocytochrome c + 5 H+ (R10164, EC 1.7.2.6); catalysed by hydroxylamine dehydrogenase (hao, K10535).

Required orthologs, block by block
1. complex of ammonia monooxygenase subunit A (amoA, K28504) + methane/ammonia monooxygenase subunit B (pmoB-amoB, K10945) + methane/ammonia monooxygenase subunit C (pmoC-amoC, K10946)
2. hydroxylamine dehydrogenase (hao, K10535)

Logical definition
K28504+K10945+K10946 K10535

Organisms with the complete set
* 12 genomes: Bacteria 12
* Including Nitrosomonas europaea, Nitrosomonas eutropha, Nitrosomonas sp. AL212, Nitrosomonas sp. Is79A3, Nitrosomonas communis, Nitrosomonas ureae

Name of this module: Nitrification, ammonia => nitrite
KEGG module M00528
Class: Pathway modules > Energy metabolism > Nitrogen metabolism

Pathways
* Nitrogen metabolism (map00910)
* Metabolic pathways (map01100)
* Microbial metabolism in diverse environments (map01120)
* Nitrogen cycle (map01310)

References
* Whittaker M et al. Electron transfer during the oxidation of ammonia by the chemolithotrophic bacterium Nitrosomonas europaea. Biochim Biophys Acta 1459:346-55 (2000) doi:10.1016/S0005-2728(00)00171-7
